Curated chemical-gene interactions, Comparative Toxicogenomics Database
Organism: Homo sapiens

The compound results in increased lipidation of protein modified form:
- AGT (PMID 26111765)

Interactions in context:
- Ascorbic Acid promotes the reaction [the compound results in increased lipidation of AGT protein modified form] (PMID 26111765)
- GPX1 protein results in increased reduction of the compound (PMID 8428933)
- GPX2 protein results in increased reduction of the compound (PMID 8428933)

Compound: linoleic acid hydroperoxide (MeSH C008285)
